Reaction: nitrite (MNXM107) + an aldehyde or ketone (MNXM15794) + H2O2 (MNXM732620) = O2 (MNXM735438) + a nitroalkane + H2O (WATER)
Not balanced or not checked.
Compounds:
- nitrite (MNXM107; chebi:16301), NO2, charge -1, SMILES O=N[O-]
- an aldehyde or ketone (MNXM15794; metacycM:Aldehydes-Or-Ketones)
- H2O2 (MNXM732620; chebi:16240), H2O2, charge 0, SMILES [H]OO[H]
- O2 (MNXM735438; chebi:15379), O2, charge 0, SMILES O=O
- a nitroalkane (named as in the source reaction)
- H2O (WATER; mnx:WATER), H2O, charge 0, SMILES [H]O[H]

The same reaction in each source database:
- MetaCyc: a nitroalkane + dioxygen + H2O => an aldehyde or ketone + nitrite + hydrogen peroxide + H+

Names: nitroalkane oxidase
EC numbers: 1.7.3.1 (nitroalkane oxidase)
Source identifiers: MetaCyc RXN-11045
MetaNetX MNXR116665
